Automatic matches of the figure's words to Homo sapiens gene names (unchecked): ATM, MDC1, H2AX, RNF168, BRCA1, RNF8

Caption: ATM (ataxia telangiectasia mutated)-mediated DDR (DNA damage response) signaling pathway. ATM phosphorylates H2AX/H2A and promotes the recruitment of E3 ubiquitin-protein ligase RNF8 (RNF8) and E3 ubiquitin-protein ligase RNF168 (RNF168) ubiquitin ligase. The RNF8 and RNF168 mediate the polyubiquitination of Histone H2A/ H2AX (H2AX/H2A) and recruit the BRCA1/RAP80/Abraxas for activation of the HR (homologous repair) pathway. The recruitment of TP53-binding protein 1 (53BP1) requires the methylation of the histone H4 Lysine 20. The red arrow indicates the phosphorylation of H1, H2A and H2AX events and the black arrow indicates the progression events take place at DNA breakage sites.
Paper: Epstein–Barr Virus Hijacks DNA Damage Response Transducers to Orchestrate Its Life Cycle. Pok Man Hau, et al. Viruses. 2017 Nov;9(11):341. PMC5707548, F1
Pathway figure: ATM (ataxia telangiectasia mutated)-mediated DDR (DNA damage response) signaling pathway
